Type: chemical
Organism: Homo sapiens

Targets:
1. [this chemical] down-regulates PIK3CB by chemical inhibition. Other

Regulator: 2-[[(1R)-1-[7-methyl-2-(4-morpholinyl)-4-oxo-9-pyrido[1,2-a]pyrimidinyl]ethyl]amino]benzoic acid
Identifier: CHEBI:91359